Reaction: D-alanine (MNXM1105731) + D-phenylalanine (MNXM2365) + ATP (MNXM3) = D-Alanyl-D-phenylalanine (MNXM164708) + H(+) (MNXM1) + ADP (MNXM40333) + phosphate (MNXM9)
Mass and charge balanced.
Compounds:
- D-alanine (MNXM1105731; chebi:57416), C3H7NO2, charge 0, SMILES C[C@@H]([NH3+])C(=O)[O-]
- D-phenylalanine (MNXM2365; chebi:57981), C9H11NO2, charge 0, SMILES [NH3+][C@H](CC1=CC=CC=C1)C(=O)[O-]
- ATP (MNXM3; chebi:30616), C10H12N5O13P3, charge -4, SMILES NC1=NC=NC2=C1N=CN2[C@@H]1O[C@H](COP(=O)([O-])OP(=O)([O-])OP(=O)([O-])[O-])[C@@H](O)[C@H]1O
- D-Alanyl-D-phenylalanine (MNXM164708; sabiorkM:23441), C12H16N2O3, charge 0, SMILES C[C@@H](N)C(O)=N[C@H](CC1=CC=CC=C1)C(=O)O
- H(+) (MNXM1; mnx:PROTON), H, charge 1, SMILES [H+]
- ADP (MNXM40333; chebi:456216), C10H12N5O10P2, charge -3, SMILES NC1=NC=NC2=C1N=CN2[C@@H]1O[C@H](COP(=O)([O-])OP(=O)([O-])[O-])[C@@H](O)[C@H]1O
- phosphate (MNXM9; chebi:43474), HO4P, charge -2, SMILES [H]OP(=O)([O-])[O-]

The same reaction in each source database:
- SABIO-RK: ATP + D-Alanine + D-Phenylalanine = ADP + Phosphate + D-Alanyl-D-phenylalanine

Names: D-alanine--D-alanine ligase
EC numbers: 6.3.2.4 (D-alanine--D-alanine ligase)
Source identifiers: SABIO-RK 9616
MetaNetX MNXR133845
